puromycin N-acetyltransferase
KEGG ortholog K12632
Symbol: pac
EC: 2.3.-.-

[Reactions catalysed]
N6,N6,O-Tridemethylpuromycin-5'-phosphate + Acetyl-CoA <=> N-Acetyl-N6,N6,O-tridemethylpuromycin-5'-phosphate + CoA (R05672)

[Pathways]
Biosynthesis of various antibiotics (map00998)
Metabolic pathways (map01100)
Biosynthesis of secondary metabolites (map01110)

[Modules]
Puromycin biosynthesis, ATP => puromycin (M00889)

[References]
Lacalle RA et al. Molecular analysis of the pac gene encoding a puromycin N-acetyl transferase from Streptomyces alboniger. Gene 79:375-80 (1989) PMID:2676728
